Histidine metabolism in Komagataella phaffii GS115
Subsystem of OptFlux repository model iLC915, a genome-scale metabolic model of Komagataella phaffii GS115. It holds 16 reactions and 8 genes.

1. S-Adenosyl-L-methionine:[myelin-basic-protein]-arginine Nw-methyltransferase
   S-Adenosyl-L-methionine_C15H22N6O5S + [Myeline basic protein] L-arginine_C7H13N5O2R2 → S-Adenosyl-L-homocysteine_C14H20N6O5S + [Myeline basic protein] N(omega)-methyl-L-arginine_C8H15N5O2R2  (cytoplasm)
   Genes: PAS_chr1-3_0033

2. 1-(5-phospho-D-ribosyl)-ATP:diphosphate
   5-Phospho-alpha-D-ribose 1-diphosphate_C5H13O14P3 + ATP_C10H16N5O13P3 → Diphosphate_P2H4O7 + 1-(5-Phospho-D-ribosyl)-ATP_C15H25N5O20P4  (cytoplasm)
   Genes: PAS_chr1-4_0234

3. Phosphoribosyl-ATP pyrophosphohydrolase
   H2O_H2O + 1-(5-Phospho-D-ribosyl)-ATP_C15H25N5O20P4 → Diphosphate_P2H4O7 + Phosphoribosyl-AMP_C15H23N5O14P2  (cytoplasm)
   Genes: PAS_chr1-4_0160

4. 1-(5-phospho-D-ribosyl)-AMP 1,6-hydrolase
   H2O_H2O + Phosphoribosyl-AMP_C15H23N5O14P2 → 5-(5-Phospho-D-ribosylaminoformimino)-1-(5-phosphoribosyl)- imidazole-4-carboxamide_C15H25N5O15P2  (cytoplasm)
   Genes: PAS_chr1-4_0160

5. N-(5'-Phospho-D-ribosylformimino)-5-amino-1-(5''-phospho-D-ribosyl)-4-imidazolecarboxamide ketol-isomerase
   5-(5-Phospho-D-ribosylaminoformimino)-1-(5-phosphoribosyl)- imidazole-4-carboxamide_C15H25N5O15P2 → N-(5'-Phospho-D-1'-ribulosylformimino)-5-amino-1-(5''-phospho-D- ribosyl)-4-imidazolecarboxamide_C15H25N5O15P2  (cytoplasm)
   Genes: PAS_chr4_0343

6. Glutamine amidotransferase
   L-Glutamine_C5H10N2O3 + N-(5'-Phospho-D-1'-ribulosylformimino)-5-amino-1-(5''-phospho-D- ribosyl)-4-imidazolecarboxamide_C15H25N5O15P2 → D-erythro-1-(Imidazol-4-yl)glycerol 3-phosphate_C6H11N2O6P + L-Glutamate_C5H9NO4 + 1-(5'-Phosphoribosyl)-5-amino-4-imidazolecarboxamide_C9H15N4O8P  (cytoplasm)
   Genes: PAS_chr4_0703

7. 5-Amino-2-oxopentanoate:2-oxoglutarate aminotransferase
   3-(Imidazol-4-yl)-2-oxopropyl phosphate_C6H9N2O5P + L-Glutamate_C5H9NO4 → 2-Oxoglutarate_C5H6O5 + L-Histidinol phosphate_C6H12N3O4P  (cytoplasm)
   Genes: PAS_chr2-1_0684

8. L-Histidinol-phosphate phosphohydrolase
   H2O_H2O + L-Histidinol phosphate_C6H12N3O4P → Orthophosphate_H3PO4 + L-Histidinol_C6H11N3O  (cytoplasm)
   Genes: PAS_chr1-1_0397

9. L-Histidinol:NAD+ oxidoreductase
   NAD+_C21H28N7O14P2 + L-Histidinol_C6H11N3O → NADH_C21H29N7O14P2 + L-Histidinal_C6H9N3O + H+_H  (cytoplasm)
   Genes: PAS_chr1-4_0160

10. 5-Formiminotetrahydrofolate ammonia-lyase (cyclizing)
   5-Formiminotetrahydrofolate_C20H24N8O6 + H+_H ⇌ NH3_NH3 + 5,10-Methenyltetrahydrofolate_C20H22N7O6  (cytoplasm)

11. L-Histidinal:NAD+ oxidoreductase
   NAD+_C21H28N7O14P2 + H2O_H2O + L-Histidinal_C6H9N3O → NADH_C21H29N7O14P2 + L-Histidine_C6H9N3O2 + H+_H  (cytoplasm)
   Genes: PAS_chr1-4_0160

12. histidine ammonia-lyase
   L-Histidine_C6H9N3O2 → NH3_NH3 + Urocanate_C6H6N2O2  (cytoplasm)

13. 4,5-Dihydro-4-oxo-5-imidazolepropanoate hydro-lyase
   H2O_H2O + Urocanate_C6H6N2O2 → 4-Imidazolone-5-propanoate_C6H8N2O3  (cytoplasm)

14. 4-imidazolone-5-propanoate amidohydrolase
   H2O_H2O + 4-Imidazolone-5-propanoate_C6H8N2O3 → N-Formimino-L-glutamate_C6H10N2O4  (cytoplasm)

15. 5-Formiminotetrahydrofolate:L-glutamate N-formiminotransferase
   L-Glutamate_C5H9NO4 + 5-Formiminotetrahydrofolate_C20H24N8O6 ⇌ Tetrahydrofolate_C19H23N7O6 + N-Formimino-L-glutamate_C6H10N2O4  (cytoplasm)

16. D-erythro-1-(Imidazol-4-yl)glycerol 3-phosphate hydro-lyase
   D-erythro-1-(Imidazol-4-yl)glycerol 3-phosphate_C6H11N2O6P → H2O_H2O + 3-(Imidazol-4-yl)-2-oxopropyl phosphate_C6H9N2O5P  (cytoplasm)
   Genes: PAS_chr3_0788